A drug

Properties:
- Component: (Dapagliflozin | Dapagliflozin propylene glycolate hydrate), (Metformin hydrochloride | Metformin)

Efficacy:
- Antidiabetic

Diseases:
- Type 2 diabetes mellitus

Class:
- Antidiabetic agent
- DG02044  Hypoglycemic agent
- DG03034  Combination of metformin and SGLT2 inhibitor

Name of this drug: Dapagliflozin and metformin
KEGG drug D10586
Also called: Xigduo xr (TN)

Classification:
- Anatomical Therapeutic Chemical (ATC) classification > A ALIMENTARY TRACT AND METABOLISM > A10 DRUGS USED IN DIABETES > A10B BLOOD GLUCOSE LOWERING DRUGS, EXCL. INSULINS > A10BD Combinations of oral blood glucose lowering drugs > A10BD15 Metformin and dapagliflozin
- USP drug classification > Blood Glucose Regulators > Antidiabetic Combinations > Dapagliflozin/ Metformin Hydrochloride
- Drug groups > Antidiabetic agent > DG02044  Hypoglycemic agent > DG03034  Combination of metformin and SGLT2 inhibitor
- Drug classes > Antidiabetic agent > DG02044  Hypoglycemic agent
- New drug approvals in Europe [br08329.html] > European public assessment reports (EPAR) authorised medicine

Comment:
- ATC code: A10BD15
- Product: D10586<US>

Cross-references:
- PubChem: 254741548
